Pathway figure: Enteric Microbiota-Mediated Serotonergic Signaling in Pathogenesis of Irritable Bowel Syndrome
Paper: Enteric Microbiota-Mediated Serotonergic Signaling in Pathogenesis of Irritable Bowel Syndrome. Yoshiyuki Mishima, et al. Int J Mol Sci. 2021 Oct;22(19):10235. PMC8508930, F1

Caption: Overview of serotonergic pathway modulated by gut commensal microbiota components. Gut 5-HT is biosynthesized with L-tryptophan (Trp) derived from dietary contents in enterochromaffin (EC) cells, in which tryptophan hydroxylase 1 (TPH1) converts Trp into 5-hydroxytryptophan (5-HTP), a direct precursor of 5-HT. Activation of EC cells and TPH1 is dependent on resident microbiota and their metabolites. Released 5-HT binds to various 5-HT receptors (5-HTRs) on immune cells, such as mast cells and macrophages, which potentially induces mucosal inflammation in the gut. Enteric 5-HT can modulate GI motility by stimulating the enteric nervous system (ENS), while it also acts to induce pain by activating afferent fibers as well as inducing mucosal inflammation, mainly through 5-HT3 and 5-HT4 receptors. Released 5-HT is taken up by serotonin reuptake transport (SERT) and degraded by monoamine oxidase (MAO) into 5-hydroxyindole acetic acid (5-HIAA) in the cells to optimize the luminal 5-HT level. 5-HT can also influence bacterial composition by quorum sensing (QS).
